Regulon: GguR regulon
Species: Burkholderia xenovorans LB400
Database: RegPrecise 3
Biological process: Glucarate utilization; Galactarate utilization
Regulator family: GntR/Others
Regulator locus tag: Bxe_B1804
Regulog: GguR - Burkholderia
Regulator type: Transcription factor
Size: 12 genes in 6 operons
Method: comparative genomics reconstruction; positions are relative to the first gene's start codon

Regulated operons:
- kdgD-gudP. Sites: ACGTCATCCTACAACAT at -178 (score 5.1); TTGTTGTACGATGACGT at -83 (score 4.8). Genes: kdgD (Bxe_B1802): 5-dehydro-4-deoxyglucarate dehydratase (EC 4.2.1.41); gudP (Bxe_B1803): D-glucarate permease.
- garD-udh-uxuL. Sites: ACGTCATCGTACAACAA at -159 (score 4.8); ATGTTGTAGGATGACGT at -64 (score 5.1). Genes: garD (Bxe_B1801): D-galactarate dehydratase (EC 4.2.1.42); udh (Bxe_B1800): Uronate dehydrogenase (EC 1.1.1.203); uxuL (Bxe_B1799): Predicted glucuronolactone/galactarolactone lactonase.
- kgsD. Sites: AAGTCGTCGTATATCTA at -160 (score 4.4); ATGTTGTAGGATGACCT at -48 (score 4.9). Genes: kgsD (Bxe_B1805): Alpha-ketoglutaric semialdehyde dehydrogenase (EC 1.2.1.26).
- gguR. Site: CAGTCATCAGACGACGG at -70 (score 4.8). Genes: gguR (Bxe_B1804): Predicted D-glucarate or D-galactorate utilization regulator, GntR family.
- uxuP-uxuQ-uxuM-omp. Site: ATGTCGTCGTACAACAT at -322 (score 5.2). Genes: uxuP (Bxe_B1798): Predicted glucuronate /galacturonate TRAP-type transporter, periplasmic component; uxuQ (Bxe_B1797): Predicted glucuronate /galacturonate TRAP-type transporter, small permease component; uxuM (Bxe_B1796): Predicted glucuronate /galacturonate TRAP-type transporter, large permease component; omp (Bxe_B1795): Outer membrane protein (porin).
- gudD. Site: CTGTCATCGTACAACAT at -106 (score 5). Genes: gudD (Bxe_B0539): Glucarate dehydratase (EC 4.2.1.40).
